SP100: innate immunity interactions
Curated in InnateDB. Organism: Homo sapiens.

- IRF8 interacts with SP100 (physical association; SP100 dna). chromatin immunoprecipitation assay, B cell, Burkitt lymphoma cell line, PMID 22096565
- SP100 interacts with ACTN2 (physical association). two hybrid, PMID 25416956
- SP100 interacts with PRDM1 (physical association; SP100 dna). chromatin immunoprecipitation assay, B cell, plasmacytoma cell line, PMID 20421211
- SP100 physically interacts with Mx1 (physical interaction). two hybrid, PMID 11716541